3,4-dichloroaniline
Danio rerio, Comparative Toxicogenomics Database, MeSH C014464

3,4-dichloroaniline results in increased expression of mRNA:
- ahr2, cyp1a, hmox1a, maff, nfe2l2a, psmb2 (PMID 17292976)
- cyp1a (PMID 18045703)

3,4-dichloroaniline results in decreased expression of mRNA:
- a2m1, fzr1a (PMID 17292976)
- cyp17a1, star (PMID 31100596)

3,4-dichloroaniline results in increased expression of protein:
- cyp1a (PMID 18045703)
- hsp70.3 (PMID 19093198)

Interactions in context:
- CYP1A protein results in decreased susceptibility to 3,4-dichloroaniline (PMID 18045703)
- HMOX1 protein results in decreased susceptibility to 3,4-dichloroaniline (PMID 18045703)

Effects on cell and tissue processes:
- 3,4-dichloroaniline results in increased negative regulation of estradiol secretion, in Plasma (PMID 31100596)
- 3,4-dichloroaniline results in increased negative regulation of testosterone secretion, in Plasma (PMID 31100596)
